Candidate Homo sapiens genes, from OCR of the figure and alias matching: SYK, KIF26B, MPO, TNFAIP3, TMPRSS13

Caption: Overview of SNPs affecting NET formation. (A) KIF26B activates PIK3/Akt signalling pathway, resulting in the activation of NADPH oxidase, which, together with the influence of reactive oxygen species (ROS), induces neutrophil elastase (NE) activation. This results in the upregulation of MPO-DNA complexes and an increase in NETosis [177,178,179,180]. The genes TMPRSS13 and OR10H1 have also been found to increase the expression of MPO-DNA complexes [177]. (B) TNFAIP3 encodes the protein A20. Genetic variants in the A20 de-ubiquitinase (DUB) domain (e.g., rs2230926) result in the increased activation of PADI4, facilitating an increase in Peptidyl Arginine Deiminase-4 (PAD4) and NETosis [5,163,181,182,183,184]. (C) The DNase complex is a negative regulator of NETosis; however, genetic mutations in the DNase genes will cause the accumulation of NETs [185,186]. Figure created using BioRender.com (15 November 2022).
Paper: Deciphering the Genetic Code of Autoimmune Kidney Diseases. Stephanie U-Shane Huang, et al. Genes (Basel). 2023 May;14(5). PMC10218028, F2
Pathway figure: SNPs affecting NET formation
